# Acid phosphatase deficiency
KEGG disease H01113
Category: Inherited metabolic disorder, Lysosomal disease

Acid phosphatase deficiency is caused by defects in ACP2, that encodes the beta subunit of lysosomal acid phosphatase. The clinical features are intermittent vomiting, hypotonia, lethargy, opisthotonos, terminal bleeding, and death in early infancy.

## Genes
* ACP2 (acid phosphatase 2, lysosomal)

## Pathways
* Riboflavin metabolism (hsa00740)
* Lysosome (hsa04142)

## Parent group
* Lysosomal storage disease

## Classification
* Human diseases in ICD-11 classification > 05 Endocrine, nutritional or metabolic diseases > Metabolic disorders > Disorders of metabolite absorption or transport > 5C64  Disorders of mineral absorption or transport

## Cross-references
* ICD-11: 5C64.3
* ICD-10: E83.3
* MeSH: C562645
* OMIM: 200950

## References
* Nadler HL and Egan TJ. Deficiency of lysosomal acid phosphatase. A new familial metabolic disorder. N Engl J Med 282:302-7 (1970) PMID:5410815
* Nadler HL. Treatment of acid phosphatase deficiency disorders. Birth Defects Orig Artic Ser 9:195-7 (1973) PMID:4139985
